superpathway of fatty acid biosynthesis I (E. coli)

Organism: Escherichia coli K-12 MG1655
Source: EcoCyc 27.1

Identifier: PWY0-881
Pathway class: Fatty Acid Biosynthesis
Sub-pathways: fatty acid elongation -- saturated; superpathway of fatty acid biosynthesis initiation; (5Z)-dodecenoate biosynthesis I
Evidence: experimental
References: PMID 24147979

Summary:
This pathway shows the generation of acetoacetyl-ACP which feeds in to the pathway of elongation of saturated fatty acids.

The cycles of elongation of saturated and unsaturated fatty acid involve the same reactions. The branch from the saturated to the unsaturated pathway occurs when the chain length is 10 carbon atoms.

The pathway of elongation of saturated fatty shows the reactions that constitute one turn of a cycle that lengthens the chain of an acyl-ACP molecule by two carbons. The products of multiple turns of this cycle that are drawn off to become components of fatty acid-containing compounds such as phospholipids, lipid A, and lipoproteins are the saturated fatty acids, lauric (dodecanoic), myristic (tetradecanoic), palmitic (hexadecanoic), and stearic (octadecanoic) acids. E. coli also contains unsaturated fatty acids. These are formed by a pathway (Pathway: fatty acid elongation -- unsaturated) that branches at the level of the 10-carbon intermediate. [PMID 14527277, 8246839]. The final step of the cycle, the reductase, once thought to be catalyzed by two enzymes, has been shown to be catalyzed by a single enzyme, FabI, that can use either NADH or NADPH as a substrate [PMID 9022698].

Of the four reactions involved in a cycle of fatty-acid elongation, two are catalyzed by more that one enzyme. These function preferentially on substrates of different chain length. They also act differentially on saturated and unsaturated substrates [PMID 8910376]. The first reaction in the sequence, the condensation reaction, is catalyzed by three enzymes, FabB, FabF, and FabH. FabH initiates fatty-acid synthesis: it uses only acetyl-ACP as a substrate (see Pathway: fatty acid biosynthesis?initial steps) [PMID 14523010]. Only FabB catalyzes one step in the synthesis of unsaturated fatty acids [PMID 11566998]. The activity of FabF and hence the fraction of fatty acids that are unsaturated in modultated by temperature (ref). The distribution of the flow of synthesis that proceeds to saturated vs. unsaturated fatty acids is determined by the activities of FabA and FabZ [PMID 8910376]. also contains unsaturated fatty acids. These are formed by a pathway (Pathway: fatty acid elongation -- unsaturated) that branches at the level of the 10-carbon intermediate [PMID 14527277, 8246839]. The final step of the cycle, the reductase, once thought to be catalyzed by two enzymes, has been shown to be catalyzed by a single enzyme, FabI, that can use either NADH or NADPH as a substrate [PMID 9022698].

Steps:
[fatty acid biosynthesis initiation (type II)]
1. acetyl-CoA + a [carboxyl-carrier protein dimer]-N6-carboxybiotinyl-L-lysine => malonyl-CoA + a [biotin carboxyl-carrier-protein dimer]-N6-biotinyl-L-lysine (EC 2.1.3.15; RXN0-5055)
   enzyme: acetyl-CoA carboxyltransferase, encoded by accD (b2316) + accA (b0185); inhibited by dethiobiotin (noncompetitive), a pyrrolidine dione, moiramide B (competitive), an acyl-[acp]; Km acetyl-CoA 18 µM, malonyl-CoA 100 µM, a [biotin carboxyl-carrier-protein dimer]-N6-biotinyl-L-lysine 450 µM, malonyl-CoA 40 µM; evidence: experimental, PMID 19965770, 9668099, 10542197, 11157970, 11883946, 16707089. Note: The enzyme was first purified from E. coli B [PMID 4868901, 4901473, 4942182, 4154089, 4154091]. The reaction is reversible in vitro and is usually assayed in the decarboxylation direction, but it proceeds in the direction of malonyl-CoA production in vivo. A bisubstrate analog inhibitor has been synthesized and tested [PMID 11883946].  Acetyl-CoA carboxylase is inhibited by acylated derivatives of ACP. The inhibition is of a mixed type, i.e. a combination of competitive and noncompetitive inhibition. The competitive nature of the inhibition suggests an interaction with the acetyl-CoA binding site. This in turn suggests that the acyl-ACP is binding with the acetyl-CoA carboxyltransferase component of the enzyme complex. [PMID 11157970]
2. a holo-[acyl-carrier protein] + malonyl-CoA => a malonyl-[acp] + coenzyme A (EC 2.3.1.39; MALONYL-COA-ACP-TRANSACYL-RXN)
   enzyme: [acyl-carrier-protein] S-malonyltransferase, encoded by fabD (b1092); inhibited by a malonyl-[acp] (competitive), acetyl-CoA (competitive), iodoacetamide, p-chloromercuribenzoate, coenzyme A (competitive), N-ethylmaleimide; Km methylmalonyl-CoA 580 µM, a holo-[acyl-carrier protein] 40 µM, malonyl-CoA 60 µM, a holo-[acyl-carrier protein] 25 µM, malonyl-CoA 19 µM, malonyl-CoA 11 µM; kcat methylmalonyl-CoA 1000 /s, a holo-[acyl-carrier protein] 2600 /s, malonyl-CoA 2100 /s; evidence: experimental, PMID 4563767, 4612036, 1314802, 8034061, 7592873, 12842120, 20080587, 22042840, 27642613, 29075826. Note: The enzyme was first purified from E. coli B strains [PMID 5330116, 4934182, 4584822, 4584823].  The enzymatic reaction is reversible in vitro; the equilibrium constant was measured at 2.33 with partially purified enzyme and reactants [PMID 5330116] and 0.018 (i.e. favoring malonyl-CoA formation) with more highly purified enzyme and reactants [PMID 4934182].
3. acetyl-CoA + a malonyl-[acp] + H+ => an acetoacetyl-[acp] + coenzyme A + CO2 (EC 2.3.1.180; 2.3.1.180-RXN)
   enzyme: β-ketoacyl-ACP synthase, encoded by fabH (b1091); inhibited by an acyl-[acp], an acyl-[acp] (competitive), thiolactomycin, butanoyl-CoA (competitive); evidence: experimental, PMID 1551888
[fatty acid biosynthesis initiation II]
4. a holo-[acyl-carrier protein] + acetyl-CoA <=> an acetyl-[acp] + coenzyme A (EC 2.3.1.38; ACP-S-ACETYLTRANSFER-RXN)
   enzyme: acetyl-CoA:ACP transacylase, encoded by fabH (b1091); inhibited by thiolactomycin, iodoacetamide, coenzyme A (competitive), pantetheine (competitive), N-ethylmaleimide; evidence: experimental, PMID 1551888. Note: Acetyl-CoA can be converted into acetyl-ACP by the ACP S-acetyltransferase enzyme. The resulting acetyl-ACP can serve as the primer when alternative condensing enzymes such as KASI participate in the initiation of fatty acid production [PMID 8246839]. Both transacylase and KASIII activities are carried out by the same protein, coded for by the fabH gene [PMID 1551888].
5. a malonyl-[acp] + an acetyl-[acp] + H+ => a holo-[acyl-carrier protein] + an acetoacetyl-[acp] + CO2 (EC 2.3.1.41, 2.3.1.179; 3-OXOACYL-ACP-SYNTH-BASE-RXN)
   enzyme: acetoacetyl-[acp] synthase, encoded by fabB (b2323); inhibited by iodoacetamide, cerulenin, thiolactomycin; evidence: experimental, PMID 8910376. Note: The enzyme was initially purified from E. coli B [PMID 4901371, 237914].
   enzyme: acetoacetyl-[acp] synthase, encoded by fabF (b1095); inhibited by cerulenin, thiolactomycin; evidence: experimental, PMID 237914
[fatty acid biosynthesis initiation III]
6. a malonyl-[acp] + H+ => an acetyl-[acp] + CO2 (EC 4.1.1; MALONYL-ACPDECARBOX-RXN)
   enzyme: malonyl-ACP decarboxylase, encoded by fabB (b2323); evidence: experimental, PMID 11502177, 5027749, 16441657. Note: Malonyl-ACP decarboxylase is an alternate reaction catalyzed by the enzyme. The only precursor required is malonyl-ACP. After decarboxylation with acetyl-ACP produced, the malonyl-ACP and acetyl-ACP are condensed using the other activity of the enzyme [PMID 5027749].
[fatty acid elongation -- saturated]
7. a malonyl-[acp] + a 2,3,4-saturated fatty acyl-[acp] + H+ => a holo-[acyl-carrier protein] + a 3-oxoacyl-[acp] + CO2 (EC 2.3.1.179, 2.3.1.41; 3-OXOACYL-ACP-SYNTH-RXN)
   enzyme: β-ketoacyl-ACP synthase, encoded by fabF (b1095); inhibited by cerulenin (irreversible), platensimycin, thiolactomycin, cerulenin; Km a decanoyl-[acp] 11 µM, a hexanoyl-[acyl-carrier-protein] 7.8 µM, a malonyl-[acp] 8.2 µM, malonyl-CoA 600 µM, lauroyl-CoA 25 µM; kcat a malonyl-[acp] 0.029 /s, malonyl-CoA 0.0208333 /s, lauroyl-CoA 0.021 /s; evidence: experimental, PMID 7002930, 9013860, 20018879, 22017312, 16710421, 24641521. Note: The enzyme can also utilize substrates that are CoA thioesters [PMID 20018879, 16710421, 5027749, 22017312]. 14- and 16-residue malonyl-phosphopantetheine peptides were shown to efficiently function as acceptor substrates for FabF [PMID 22017312].   The enzyme was initially purified from E. coli B [PMID 237914].
   enzyme: β-ketoacyl-ACP synthase, encoded by fabB (b2323); inhibited by a holo-[acyl-carrier protein], thiolactomycin, iodoacetamide, cerulenin; evidence: experimental, PMID 8910376, 7002930, 16441657, 9013860
8. a 3-oxoacyl-[acp] + NADPH + H+ => a (3R)-3-hydroxyacyl-[acyl-carrier protein] + NADP+ (EC 1.1.1.100; 3-OXOACYL-ACP-REDUCT-RXN)
   enzyme: 3-oxoacyl-[ACP] reductase, encoded by fabG (b1093); evidence: experimental, PMID 14996818
9. a (3R)-3-hydroxyacyl-[acyl-carrier protein] => a trans-2-enoyl-[acyl-carrier protein] + H2O (EC 4.2.1.59; 3-HYDROXYDECANOYL-ACP-DEHYDR-RXN)
   enzyme: 3-hydroxyacyl-[acp] dehydratase, encoded by fabA (b0954); inhibited by 3-decynoyl-N-acetylcysteamine; evidence: experimental, PMID 8910376
   enzyme: (3R)-3-hydroxyacyl-[acyl-carrier protein] dehydratase, encoded by fabZ (b0180); evidence: experimental, PMID 8910376. Note: The reaction was shown to be reversible in an in vitro fatty acid biosynthesis system, but addition of FabI favored completion of the fatty acid elongation cycle [PMID 7592873] (see pathway fatty acid elongation -- saturated).
10. NADPH + a trans-2-enoyl-[acyl-carrier protein] + H+ => a 2,3,4-saturated fatty acyl-[acp] + NADP+ (EC 1.3.1.10, 1.3.1.104, 1.3.1.39; ENOYL-ACP-REDUCT-NADPH-RXN)
   enzyme: enoyl-[acyl-carrier-protein] reductase, encoded by fabI (b1288); inhibited by palmitoyl-CoA; evidence: experimental, PMID 9022698
11. a trans-2-enoyl-[acyl-carrier protein] + NADH + H+ => a 2,3,4-saturated fatty acyl-[acp] + NAD+ (EC 1.3.1.9; ENOYL-ACP-REDUCT-NADH-RXN)
   enzyme: 2,3,4-saturated fatty acyl-[acp]:NAD+ oxidoreductase, encoded by fabI (b1288); activated by N-ethylmaleimide; inhibited by triclosan (irreversible), p-hydroxymercuribenzoate, iodoacetate, a diazaborine (noncompetitive), an acyl-[acp]; evidence: experimental, PMID 8119879. Note: The activity with NADH was over 17-fold higher than with NADPH [PMID 9022698].
   follows step 9
[(5Z)-dodecenoate biosynthesis I]
12. an (R)-3-hydroxydecanoyl-[acp] => a trans-Δ2-decenoyl-[acp] + H2O (EC 4.2.1.59; RXN-9655)
   enzyme: (3R)-3-hydroxydecanoyl-[acyl-carrier protein] dehydratase, encoded by fabZ (b0180); evidence: experimental, PMID 8910376. Note: The enzyme has broad substrate specificity. The reaction was shown to be reversible in an in vitro fatty acid biosynthesis system, but addition of FabI favored completion of the fatty acid elongation cycle [PMID 7592873] (see pathway fatty acid elongation -- saturated).
   enzyme: 3-hydroxydecanoyl-[acp] dehydrase, encoded by fabA (b0954); evidence: experimental, PMID 8910376
13. a trans-Δ2-decenoyl-[acp] <=> a cis-Δ3-decenoyl-[acp] (EC 5.3.3.14; 5.3.3.14-RXN)
   enzyme: trans-2-decenoyl-ACP isomerase, encoded by fabA (b0954); evidence: experimental, PMID 8910376
14. a cis-Δ3-decenoyl-[acp] [cytosol] + a malonyl-[acp] [cytosol] + H+ [cytosol] => a 3-oxo-cis-Δ5-dodecenoyl-[acp] [cytosol] + a holo-[acyl-carrier protein] [cytosol] + CO2 [cytosol] (EC 2.3.1.179, 2.3.1.41; RXN0-2141)
   enzyme: β-keto-cis-Δ5-dodecenoyl-[acp] synthase, encoded by fabB (b2323); evidence: experimental, PMID 19679654
15. a 3-oxo-cis-Δ5-dodecenoyl-[acp] + NADPH + H+ => a 3R-hydroxy cis Δ5-dodecenoyl-[acp] + NADP+ (EC 1.1.1.100; RXN0-2142)
   enzyme: 3-oxo-cis-Δ5-dodecenoyl-[acp] reductase, encoded by fabG (b1093); evidence: experimental, PMID 8910376
16. a 3R-hydroxy cis Δ5-dodecenoyl-[acp] => H2O + a trans-Δ3-cis-Δ5-dodecenoyl-[acp] (EC 4.2.1.59; RXN0-2144)
   enzyme: 3-hydroxy cis Δ5-dodecenoyl-[acp] dehydratase, encoded by fabZ (b0180); evidence: experimental, PMID 8910376
17. a trans-Δ3-cis-Δ5-dodecenoyl-[acp] + NADH + H+ => NAD+ + a cis-Δ5-dodecenoyl-[acp] (EC 1.3.1.9; RXN0-2145)
   enzyme: cis-Δ5-dodecenoyl-[acp]:NAD+ oxidoreductase, encoded by fabI (b1288); evidence: experimental, PMID 9022698

Genes (11): accD, accA, fabD, fabH, fabB, fabF, fabG, fabA, fabZ, fabI, acpP
